Catechin
Oryctolagus cuniculus, Comparative Toxicogenomics Database, MeSH D002392

Catechin results in decreased activity of protein:
- ALOX15 (PMID 10995031)

Effects on cell and tissue processes:
- Catechin inhibits the reaction [ALOX15 protein results in increased lipid catabolic process] (PMID 10995031)
